# Styrene degradation (pae00643)

Organism: Pseudomonas aeruginosa PAO1
Source: PAMDB

## Metabolites
Hydrogen ion; NAD; NADH; Water